Reaction: S-adenosyl-L-homocysteine (MNXM1102167) + Protein L-isoaspartate methyl ester (MNXM744120) = (S)-S-adenosyl-L-methionine (MNXM1363766) + Protein L-isoaspartate (MNXM744118)
Mass and charge balanced.

The same reaction in each source database:
- SABIO-RK: S-Adenosyl-L-methionine + Protein L-isoaspartate = S-Adenosyl-L-homocysteine + Protein L-isoaspartate methyl ester

Names: protein-L-isoaspartate(D-aspartate) O-methyltransferase
EC numbers: 2.1.1.77 (protein-L-isoaspartate(D-aspartate) O-methyltransferase)
Source identifiers: SABIO-RK 3908
MetaNetX MNXR173041
